MNXR205913: reaction in the MetaNetX namespace

Reaction: 1-Docosapentenoylglycerophosphocholine (Delta 7, 10, 13, 16, 19), Sn1-Lpc (22:5)-W3 (MNXM1560712) + cholesterol ester (MNXM1564118) = Phosphatidylcholine (MNXM1564056) + cholesterol (MNXM726122)
Not balanced or not checked.

The same reaction in each source database:
- VMH LCAT37e: cholesterol + Phosphatidylcholine => cholesterol ester + 1-Docosapentenoylglycerophosphocholine (Delta 7, 10, 13, 16, 19), Sn1-Lpc (22:5)-W3
